Methylcytosine dioxygenase TET3 (gene TET3, UniProt O43151, HMDBP11974, locus 2p13.1)

Organism: Homo sapiens
EC: 1.14.11.80
Specific function: Dioxygenase that catalyzes the conversion of the modified genomic base 5-methylcytosine (5mC) into 5-hydroxymethylcytosine (5hmC) and plays a key role in epigenetic chromatin reprogramming in the zygote following fertilization. Conversion into 5hmC initiates a process leading to cytosine demethylation through deamination into 5-hydroxymethyluracil (5hmU) and subsequent replacement by unmethylated cytosine by the base excision repair system. In zygotes, DNA demethylation occurs selectively in the paternal pronucleus before the first cell division, while the adjacent maternal pronucleus and certain paternally-imprinted loci are protected from this process. Participates in DNA demethylation in the paternal pronucleus by mediating conversion of 5mC into 5hmC. Does not mediate DNA demethylation of maternal pronucleus because of the presence of DPPA3/PGC7 on maternal chromatin that prevents TET3-binding to chromatin (By similarity).

Reactions:
DNA 5-methylcytosine + Oxoglutaric acid + Oxygen = DNA 5-hydroxymethylcytosine + Succinic acid + CO(2) (experimental data)

Associated metabolites:
Oxoglutaric acid; Oxygen; Succinic acid; 5-Formylcytosine

Gene Ontology:
Biological process: chromatin modification; DNA demethylation of male pronucleus; DNA demethylation
Cellular component: male pronucleus; cytoplasm
Molecular function: metal ion binding; methylcytosine dioxygenase activity; oxidoreductase activity, acting on single donors with incorporation of molecular oxygen, incorporation of two atoms of oxygen